Organism: Homo sapiens
Source: PhosphoSitePlus regulatory sites

Modified sites with a known effect (1):
- S84 phosphorylation: PPPMSPSsKSVSTPS | process: cell motility, inhibited | note: S84D mutant retrograde movement was more likely compared to  S84A mutant | PMID 24798412

Protein: DYNC1I2 (dynein cytoplasmic 1 intermediate chain 2)
Protein type: Microtubule-binding; Motility/polarity/chemotaxis; Motor
UniProt: Q13409-3
